hsa-miR-623
Homo sapiens, miRTarBase

Content: experimentally tested microRNA to target interactions; genes are those of the organism named

Repressed targets with strong evidence (1):
- XRCC5 (X-ray repair cross complementing 5): Luciferase reporter assay, Western blot; PMID 27685632

Weak evidence from HITS-CLIP, PMID 19536157 (21):
- ASGR1 (asialoglycoprotein receptor 1)
- ASIC4 (acid sensing ion channel subunit family member 4)
- DHODH (dihydroorotate dehydrogenase (quinone))
- FGG (fibrinogen gamma chain)
- KANSL1 (KAT8 regulatory NSL complex subunit 1)
- LURAP1 (leucine rich adaptor protein 1)
- LY6G6D (lymphocyte antigen 6 family member G6D)
- LY6G6F (lymphocyte antigen 6 family member G6F)
- MED8 (mediator complex subunit 8)
- MRPS15 (mitochondrial ribosomal protein S15)
- NUDT7 (nudix hydrolase 7)
- NUP42 (nucleoporin 42)
- PXDN (peroxidasin)
- SLC12A3 (solute carrier family 12 member 3)
- SLC43A1 (solute carrier family 43 member 1)
- TCF20 (transcription factor 20)
- UTP4 (UTP4 small subunit processome component)
- ZBTB43 (zinc finger and BTB domain containing 43)
- ZBTB8B (zinc finger and BTB domain containing 8B)
- ZCCHC24 (zinc finger CCHC-type containing 24)
- ZNF385D (zinc finger protein 385D)

Weak evidence from HITS-CLIP, PMID 21572407 (1):
IFTAP

Weak evidence from HITS-CLIP, PMID 23313552 (7):
- CAMLG (calcium modulating ligand)
- DUSP2 (dual specificity phosphatase 2)
- ETV3 (ETS variant transcription factor 3)
- RAB4A (RAB4A, member RAS oncogene family)
- SLC39A10 (solute carrier family 39 member 10)
- SPATA2 (spermatogenesis associated 2)
- TAF8 (TATA-box binding protein associated factor 8)

Weak evidence from HITS-CLIP, PMID 23824327 (157):
ZBTB22, RORB, CCDC93, BBS9, BCL7A, SSTR3, DUSP10, MYOCD, GP2, PRICKLE4, MYLK4, CPT1B, CDC42EP4, CHORDC1, NGDN, TCF7L2, LZTR1, BRD4, DPF3, TOR1AIP1, SLC16A4, AS3MT, ABHD15, LRRC3C, TLX1,
ELP2, SLC7A6OS, CACNG8, SAMD1, SRCAP, AMOTL2, LRRC55, PRSS38, ZNF705A, TM4SF20, ACSBG1, ZNF623, FEM1B, PPP3R1, CHRDL1, NFATC1, SYNJ2BP, SPNS1, GTF3C3, SLC35A2, ZNF48, LHFPL2, KLHL12, SFT2D2, PADI2,
MICA, RNF122, RPP40, NOX5, HCAR2, ADCYAP1R1, WWC2, AK2, BID, GALNT1, HLA-DRB1, SHOX2, RBM23, CHCHD3, IPCEF1, RBM27, DNAJC30, TTC38, SLC16A5, ARLN, UBE2J1, ZNF681, BMPR1A, KLHL23, CAMK2G,
B4GALNT3, TMOD3, JCAD, AQP6, HLA-DRB5, MDFI, SH2B3, SACK1F, LILRA2, MACF1, ANKRD45, UFD1, EPHA4, ARHGAP6, RAB14, POU2F1, PHKG1, SLC38A7, ALDH6A1, MYRF, TMEM236, SIX1, ZNF689, KNTC1, FSTL4,
CBY3, VASH1, MRPL49, VASP, MYO18A, GLP1R, SMOC1, TNFSF15, SSH2, MUC4, ELAPOR2, TMTC2, LIPG, TMEM156, G3BP2, TTC39B, KLHL40, SRPX2, DNAJB5, MCU, NPTX1, AFF4, HNRNPA2B1, MARCHF1, ZSCAN22,
VN1R1, HCFC2, SYT6, CHCHD5, ABCC12, BAHD1, CCN4, UGT2B28, BZW1, WWC3, DPF2, PTPRT, ATF6B, CHCT1, SPOP, MAGEB4, STEAP4, SLC39A11, AP1S2, POLR3K, NOTCH1, MAFG, SOWAHC, RBM28, GRSF1,
ZNF747, CDH4, FNBP1L, ZKSCAN4, ARAP2, NUDT3, CACHD1

Weak evidence from HITS-CLIP, PMID 27418678 (2):
- KCNK6 (potassium two pore domain channel subfamily K member 6)
- CACNA1A (calcium voltage-gated channel subunit alpha1 A)

Weak evidence from HITS-CLIP, PMID 28735896 (2):
- CHD5 (chromodomain helicase DNA binding protein 5)
- CPE (carboxypeptidase E)

Weak evidence from PAR-CLIP, PMID 20371350 (5):
- FOXC1 (forkhead box C1)
- IGFBP5 (insulin like growth factor binding protein 5)
- IRF2BP2 (interferon regulatory factor 2 binding protein 2)
- RANBP1 (RAN binding protein 1)
- XKR4 (XK related 4)

Weak evidence from PAR-CLIP, PMID 21572407 (4):
- CD46 (CD46 molecule)
- CDC23 (cell division cycle 23)
- HOXC8 (homeobox C8)
- RAB10 (RAB10, member RAS oncogene family)

Weak evidence from PAR-CLIP, PMID 22012620 (7):
ADAT2 IKZF2 LSAMP SH3TC2 TXNIP ZFHX3 ZYG11B

Weak evidence from PAR-CLIP, PMID 22100165 (5):
LIPC, PGRMC2, MAGEB10, CYP11B2, CACNA1C

Weak evidence from PAR-CLIP, PMID 22291592 (2):
TLK2, TMEFF2

Weak evidence from PAR-CLIP, PMID 23446348 (8):
AP2B1, EID2B, IREB2, OPN5, POU2F2, PPP6R3, SEZ6L, TPPP

Weak evidence from PAR-CLIP, PMID 23592263 (8):
- BCAN (brevican)
- DYRK3 (dual specificity tyrosine phosphorylation regulated kinase 3)
- IL38 (interleukin 38)
- RACGAP1 (Rac GTPase activating protein 1)
- SOD2 (superoxide dismutase 2)
- SORCS2 (sortilin related VPS10 domain containing receptor 2)
- TMEM170B (transmembrane protein 170B)
- ZDHHC20 (zDHHC palmitoyltransferase 20)

Weak evidence from PAR-CLIP, PMID 24398324 (1):
L2HGDH

Weak evidence from PAR-CLIP, PMID 26701625 (2):
- BCL9L (BCL9 like)
- RPS6KA4 (ribosomal protein S6 kinase A4)

Weak evidence from PAR-CLIP, PMID 27292025 (7):
NR3C1, PPP1R12B, AGO2, PRRC2C, LINC03040, MEIS1, KIF3A
